CHRNA4: pathway-derived functional interactions
Reactome functional interaction network. Organism: Homo sapiens.

CHRNA4 is functionally linked, without direction, to [same complex] CHRNA6, CHRNA7, CHRNB2, CHRNB3.